QXC-ACP (cpd36159) in ModelSEED biochemistry

formula C23H30N5O9PR2S, charge 0; SMILES *[NH2+][C@@H](COP(=O)([O-])OCC(C)(C)[C@@H](O)C(=O)NCCC(=O)NCCSC(=O)c1cnc2ccccc2n1)C(*)=O

Synonyms: a quinoxaline-2-carboxyl-[aryl-carrier protein]

MetaCyc QXC-ACP

Formed in:
- ACP + quinoxaline-2-carboxyl adenylate <=> AMP + H+ + QXC-ACP (rxn44413)
Consumed in:
- 2 ATP + L-Alanine + L-Serine + QXC-ACP <=> 2 PPi + 2 AMP + 2 H+ + QXC-D-Ser-L-Ala-NRPS (rxn44804)